Visualized thrombosis network
An Integrative Thrombosis Network: Visualization and Topological Analysis. Xiangjun Kong, et al. Evid Based Complement Alternat Med. 2015;2015:265303. PMC4449903, Figure 1

Visualized thrombosis network. The colors of the different nodes represent their involvement in diverse functions in thrombosis, as determined from the Reactome pathway analysis. The red node means protein taking part in platelet activation, signaling, or aggregation, which owns most participants. The blue and yellow represent function of clotting cascade and fibrin clot dissolution process, respectively. The size of node corresponds to its degree. Nodes involved in a module are marked within the largest component, and modules are sorted by number of involved nodes.

Text mining of the figure suggests these Homo sapiens genes: PLA2G4A, MAPK4, HRG, DAP, TF, VAV1, VAV2, VAV3
